Organism: Homo sapiens

Ligands in cell-cell communication lists:
1. 17-Epiestriol: listed by MetaLinksDB; metabolite binding; score 393
2. 17-Hydroxyprogesterone: listed by MetaLinksDB; metabolite binding; score 443
3. 17a-Ethynylestradiol: listed by MetaLinksDB; metabolite binding; score 230
4. 5b-Dihydrotestosterone: listed by MetaLinksDB; metabolite binding; score 212
5. 9-cis-Retinoic acid: listed by MetaLinksDB; metabolite binding; score 336
6. Aldosterone: listed by MetaLinksDB; metabolite binding; score 417
7. Androstanedione: listed by MetaLinksDB; metabolite binding; score 290
8. Androstenedione: listed by MetaLinksDB; metabolite binding; score 284
9. Androstenol: listed by MetaLinksDB; metabolite binding; score 499; score 479
10. Bexarotene: listed by MetaLinksDB; metabolite binding; score 274
11. Budesonide: listed by MetaLinksDB; metabolite binding; score 322
12. Calcitriol: listed by MetaLinksDB; metabolite binding; score 518
13. Cholic acid: listed by MetaLinksDB; metabolite binding; score 692
14. Crustecdysone: listed by MetaLinksDB; metabolite binding; score 451
15. Danazol: listed by MetaLinksDB; metabolite binding; score 347
16. Desoximetasone: listed by MetaLinksDB; metabolite binding; score 389
17. Dexamethasone: listed by MetaLinksDB; metabolite binding; score 300
18. Dihydrotestosterone: listed by MetaLinksDB; metabolite binding; score 493
19. Epitestosterone: listed by MetaLinksDB; metabolite binding; score 291
20. Estradiol: listed by MetaLinksDB; metabolite binding; score 975; metabolite activation
21. Ethynodiol Diacetate: listed by MetaLinksDB; metabolite binding; score 351
22. Flunisolide: listed by MetaLinksDB; metabolite binding; score 294
23. Fluocinonide: listed by MetaLinksDB; metabolite binding; score 437
24. Fluorometholone: listed by MetaLinksDB; metabolite binding; score 249
25. Flurandrenolide: listed by MetaLinksDB; metabolite binding; score 346
26. Fluticasone propionate: listed by MetaLinksDB; metabolite binding; score 385
27. Isoursodeoxycholic acid: listed by MetaLinksDB; metabolite binding; score 393
28. Liothyronine: listed by MetaLinksDB; metabolite binding; score 335
29. Lithocholic acid: listed by MetaLinksDB; metabolite binding; score 518
30. Methyltestosterone: listed by MetaLinksDB; metabolite binding; score 352
31. Mifepristone: listed by MetaLinksDB; metabolite binding; score 509
32. Nandrolone: listed by MetaLinksDB; metabolite binding; score 363
33. Norethindrone: listed by MetaLinksDB; metabolite binding; score 446
34. Oleic acid: listed by MetaLinksDB; metabolite binding; score 388
35. PA(16:0/16:0): listed by MetaLinksDB; metabolite binding; score 484
36. Prednisolone: listed by MetaLinksDB; metabolite binding; score 384
37. Progesterone: listed by MetaLinksDB; metabolite binding; score 511
38. Spironolactone: listed by MetaLinksDB; metabolite binding; score 227
39. Stanozolol: listed by MetaLinksDB; metabolite binding; score 301
40. Testosterone: listed by MetaLinksDB; metabolite binding; score 369
41. Testosterone Propionate: listed by MetaLinksDB; metabolite binding; score 310
42. all-trans-Retinoic acid: listed by MetaLinksDB; metabolite binding; score 394

Receptor: ESRRA
Protein name: Steroid hormone receptor ERR1